# Geranial
KEGG compound C01499
Also called: trans-Citral

[Properties]
  Formula: C10H16O
  Exact mass: 152.1201
  Mol weight: 152.23

[Reactions]
  Geraniol + NADP+ <=> Geranial + NADPH + H+ (R03581, EC 1.1.1.183)
  Geranial + NAD+ + H2O <=> Geranic acid + NADH + H+ (R08086, EC 1.2.1.86)
  cis-Citral <=> Geranial (R08099)
  Geranyl diphosphate <=> Geranial (R08398)
  Geraniol + NAD+ <=> Geranial + NADH + H+ (R10308, EC 1.1.1.347)

[Pathways]
  Pinene, camphor and geraniol degradation (map00907)
  Biosynthesis of terpenoids and steroids (map01062)
  Microbial metabolism in diverse environments (map01120)

[Classification]
  Lipids > PR  Prenol lipids > PR01 Isoprenoids > PR0102 C10 isoprenoids (monoterpenes) > PR010201 Acyclic monoterpenoids
  Phytochemical compounds > Terpenoids > Monoterpenoids (C10) > Linear monoterpenes

[Cross-references]
  CAS: 141-27-5 5392-40-5
  PubChem: 4668
  LIPIDMAPS: LMPR0102010003
  KNApSAcK: C00003035 C00035822
  PDB-CCD: GRQ[PDBj]
  NIKKAJI: J2.026E J3.073B
